The Archaeal 6/7 TMS Protein (Ar6/7) Family (TC 9.B.295)

Transporter Classification Database family. Class 9: Incompletely Characterized Transport Systems; subclass 9.B: Putative transport proteins. 6 transport systems.

9.B.295.1.1  Uncharacterized protein of 238 aas and 7 TMSs.
Example: UP of Candidatus Lokiarchaeota archaeon CR_4 (sediment metagenome)
Protein: OLS12528.1 - hypothetical protein RBG13Loki_3839 - Candidatus Lokiarchaeota archaeon CR_4 - 7 TMS

9.B.295.1.2  Uncharacterized protein of 239 aas and 7 TMSs
Example: UP of Lokiarchaeum sp. GC14_75
Protein: KKK40708.1 - hypothetical protein Lokiarch_49070 - Lokiarchaeum sp. GC14_75 - 7 TMS

9.B.295.1.3  Uncharacterized protein of 208 aas and 6 TMSs.
Example: UP of Lokiarchaeum sp. GC14_75
Protein: KKK40709 - KKK40709.1 hypothetical protein Lokiarch_49080 - Lokiarchaeum sp. GC14_75 - 6 TMS

9.B.295.1.4  Uncharacterized protein of 179 aas and 5 TMSs
Example: UP of Candidatus Lokiarchaeota archaeon CR_4 (sediment metagenome)
Protein: OLS14928.1 - hypothetical protein RBG13Loki_1441 - Candidatus Lokiarchaeota archaeon CR_4 - 5 TMS

9.B.295.1.5  Uncharacterized protein of 230 aas and 7 TMSs
Example: UP of Candidatus Helarchaeota archaeon (marine sediment)
Protein: NVM52264.1 - hypothetical protein HWN66_01085 - Candidatus Helarchaeota archaeon - 7 TMS

9.B.295.1.6  Uncharacterized protein of 239 aas and 6 or 7 TMSs, with a hydropathy plot resembling those of 6 TMSs VIC family proteins (TC# 1.A.1). Also VIC family proteins come up in TC BLAST searches with a score of 0.0001. Thus, this protein, and maybe all membeers of the family, may be VIC-type pore proteins.
Example: UP of Candidatus Lokiarchaeota archaeon (sediment metagenome)
Protein: TFG17876.1 - hypothetical protein EU530_10060 - Candidatus Lokiarchaeota archaeon - 7 TMS